Transcription factor: KLF1 (KLF transcription factor 1)
Species: Homo sapiens
Database: OmniPath curated transcription factor targets

Targets, with the resources that list them (4):
- IL12B (interleukin 12B): CollecTRI, CytReg, DoRothEA, ExTRI, GEREDB, TRRUST; PMID 14976188
- KLF8 (KLF transcription factor 8): CollecTRI, ExTRI, NTNU.Curated, SIGNOR; PMID 18687676
- HBB (hemoglobin subunit beta): ARACNe-GTEx, CollecTRI, DoRothEA, ExTRI, GEREDB, JASPAR, NTNU.Curated, SIGNOR, TRRUST; PMID 10468560, 10535918, 10575545, 10652365, 10706605, 10990462, 11238130, 11259590 and 28 more
- CDKN2C (cyclin dependent kinase inhibitor 2C): CollecTRI, ExTRI, SIGNOR; PMID 17442339
